XDH (Homo sapiens): relations recorded in Recon X
Pathway Commons derived these pairs by rule from the database's reactions. Any PMIDs belong to those reactions, and may not test the pair.

XDH catalyses a step that follows the step catalysed by ABCD1 [PMID 9866202, 10521434, 14598172, 16489927, 18484410]; ACO2 [PMID 9866202, 10419470, 10521434, 16489927, 17244191, 17244192 and 1 more]; AOC1 [PMID 8920635, 9653080, 10389141, 15035803, 17379813, 18621017]; AOC2 [PMID 8920635, 9653080, 10389141, 15035803, 17379813, 18621017]; AOC3 [PMID 8920635, 9653080, 10389141, 15035803, 17379813, 18621017]; IDH1 [PMID 9866202, 10521434, 16489927, 18484410]; IDH2 [PMID 8187868, 9866202, 10521434, 12234803, 16489927, 18484410]; MAOA [PMID 8920635, 9653080, 10389141, 15035803, 17379813, 18621017]; MAOB [PMID 8920635, 9653080, 10389141, 15035803, 17379813, 18621017]; QDPR [PMID 9866202, 10521434, 15263083, 16489927, 16511074, 18484410].
XDH catalyses a step that precedes the step catalysed by ACO2 [PMID 9866202, 10419470, 10521434, 16489927, 17244191, 17244192 and 1 more]; CAT [PMID 6094556, 8670112, 8769411, 10666617, 12637268, 12872997 and 6 more]; IDH1 [PMID 9866202, 10521434, 16489927, 18484410]; IDH2 [PMID 8187868, 9866202, 10521434, 12234803, 16489927, 18484410]; IDH3A [PMID 9866202, 10521434, 10601238, 14555658, 16489927, 18484410]; IDH3B [PMID 9866202, 10521434, 10601238, 14555658, 16489927, 18484410]; IDH3G [PMID 9866202, 10521434, 10601238, 14555658, 16489927, 18484410]; QDPR [PMID 9866202, 10521434, 15263083, 16489927, 16511074, 18484410].
XDH controls consumption of 9H-xanthine [PMID 6094556, 8670112, 12637268, 17301077, 23203137]; hypoxanthine [PMID 2610112, 7929072, 8670112, 17301077, 18538891, 18538892 and 1 more]; isocitrate(3-) [PMID 9866202, 10521434, 16489927, 18484410]; oxalatosuccinate(3-) [PMID 9866202, 10521434, 16489927, 18484410]; phenylacetaldehyde [PMID 15230339, 17379813, 18621017]; phenylacetate [PMID 15230339, 17379813, 18621017].
XDH controls production of 7,9-dihydro-1H-purine-2,6,8(3H)-trione [PMID 6094556, 8670112, 9091892, 12637268, 17301077, 19158351 and 2 more]; 9H-xanthine [PMID 2610112, 8670112, 17301077, 18538891, 18538892, 23203137]; hydrogen peroxide [PMID 6094556, 8670112, 12637268, 17301077, 18538891, 18538892 and 1 more]; isocitrate(3-) [PMID 9866202, 10521434, 16489927, 18484410]; oxalatosuccinate(3-) [PMID 9866202, 10521434, 16489927, 18484410]; phenylacetaldehyde [PMID 15230339, 17379813, 18621017]; phenylacetate [PMID 15230339, 17379813, 18621017].